A schematic diagram illustrating the protective mechanism of curcumin against Pb(II) hepatotoxicity
Curcumin Ameliorates Lead-Induced Hepatotoxicity by Suppressing Oxidative Stress and Inflammation, and Modulating Akt/GSK-3β Signaling Pathway. Ahlam Alhusaini, et al. Biomolecules. 2019 Nov;9(11):703. PMC6920970, F8

A schematic diagram illustrating the protective mechanism of curcumin against Pb(II) hepatotoxicity. Pb(II) increases ROS generation and activates NF-κB, JNK and GSK-3β, resulting in inflammation and cell death via apoptosis. Curcumin suppresses ROS production, chelates Pb(II), boosts antioxidant defenses and activates Akt signaling. Akt deactivates GSK-3β through phosphorylation at Ser9.

Text mining of the figure suggests these Homo sapiens genes: AKT2, AKT3, AKT1, NFKB1, NFKB2, REL, RELA, RELB, MAPK8, MAPK9, MAPK10, GSK3B, BAX
